Stabilization and accumulation of cytoplasmic beta-catenin (Drosophila) ( Drosophila Wingless/Wnt signaling pathway Diagram )

Organism: Drosophila melanogaster
Source: INOH (Pathway Commons 12) P232

References, PMID: 15473860

Steps, following the curated links (steps without a link are placed after those that make their inputs):

1. Phosphorylation
Reaction: Arrow → Arrow_p {phosphorylated}
Takes place in: integral component of plasma membrane
References, PMID: 15473860
Leads to: step 3

2. Dissociation
Reaction: D-Axin:D-APC:Armadillo:Shaggy → D-APC + Shaggy/zw3 (sgg) + Armadillo + D-Axin (Axn)
Takes place in: cytosol
Where:
  D-Axin:D-APC:Armadillo:Shaggy = complex of Armadillo, D-Axin (Axn), Shaggy/zw3 (sgg), D-APC
References, PMID: 15473860
Follows, from another pathway: Signaling without Wnt (Drosophila) ( Drosophila Wingless/Wnt signaling pathway Diagram ); Beta catenin degradation signaling (Drosophila) ( Drosophila Wingless/Wnt signaling pathway Diagram )
Leads to: step 3

3. Binding
Reaction: D-Axin (Axn) [cytosol] + Arrow_p {phosphorylated} [integral component of plasma membrane] → D-Axin:Arrow [plasma membrane]
Where:
  D-Axin:Arrow = complex of D-Axin (Axn), Arrow_p {phosphorylated}
References, PMID: 12636921

4. Binding
Reaction: Dsh [cytosol] + Frizzled-2 (fz2) [integral component of plasma membrane] → Frizzled-2:Dsh [plasma membrane]
Where:
  Frizzled-2:Dsh = complex of Frizzled-2 (fz2), Dsh
References, PMID: 14636582

Participating genes (7): Apc, Axn, arm, arr, dsh, fz2, sgg